Regulatory module: Module M20.15: positive regulation of proteolysis
Species: Pseudomonas aeruginosa PAO1
Database: Abasy Atlas
Enriched processes: positive regulation of proteolysis (GO:0045862, q = 3.8e-02)
Method: natural decomposition of the regulatory network into locally independent modules

Genes:
- amgR: osmolarity response regulator
